AMP biosynthesis via de novo pathway in Syntrophus aciditrophicus (strain SB)

Class: Purine metabolism

Sub-pathway: AMP from IMP
Step 1 of 2: Adenylosuccinate synthetase, gene purA (SYNAS_11720), UniProt Q2LSI8, EC 6.3.4.4
  IMP + L-aspartate + GTP = N(6)-(1,2-dicarboxyethyl)-AMP + GDP + phosphate + 2 H(+) [RHEA:15753]
  Cofactors: Mg(2+)
  Location: Cytoplasm
  Evidence for the pathway: by sequence model
